# LYPLA2
Organism: Homo sapiens
Identifier: O95372
Protein name: Acyl-protein thioesterase 2

Regulation collected from pathway and interaction resources:
1. AR (Androgen receptor) regulates transcription of LYPLA2 [HTRIdb; PMID 20610535]
2. hsa-miR-138-1* targets the mRNA of LYPLA2 [ncRDeathDB; PMID 25670628]
3. hsa-miR-138-2-3p targets the mRNA of LYPLA2 [ncRDeathDB; PMID 25670628]
4. hsa-miR-138-5p targets the mRNA of LYPLA2 [ncRDeathDB; PMID 25670628]
5. hsa-miR-424-3p targets the mRNA of LYPLA2 [ncRDeathDB; PMID 25670628]
6. hsa-miR-424-5p targets the mRNA of LYPLA2 [ncRDeathDB; PMID 25670628]
7. Binding partners, no direction known: DKC1 [HPRD, SPIKE; PMID 16169070]; MED31 [HPRD, SPIKE; PMID 16169070]; SCMH1 [HPRD, SPIKE; PMID 16169070, 16713569]

Intercellular roles and location: intracellular